Pathway figure: Probable mechanism of action of ISL on the Nrf2 pathway
Paper: Isoliquiritigenin as a modulator of the Nrf2 signaling pathway: potential therapeutic implications. Mangmang Qiu, et al. Front Pharmacol. 2024;15(NA). PMC11496173, F5
Candidate Homo sapiens genes, from OCR of the figure and alias matching: SIRT1, KEAP1, NLRP3, IK, NQO1

Caption: Probable mechanism of action of ISL on the Nrf2 pathway. ISL alleviated oxidative stress, cell apoptosis and inflammation via activating the AMPK/Nrf2 antioxidant signal pathway and inhibiting the NLRP3 inflammasome activation and NF-κB pathway. The inhibitory effect of ISL on NLRP3 inflammasome and NF-κB pathway may be through both Nrf2 and non-Nrf2-independent signaling events. ISL also phosphorylates MAPKs and upregulates the Keap1, which induces the separation of Nrf2 from Keap1, activation of Nrf2 signaling, and enhancement of detoxification phase II enzymes activity. ISL activates SIRT1 to promote the Nrf2 antioxidant signaling pathway. Moreover, ISL also increase its antioxidant ability and decrease in inflammatory, cell apoptosis through activating the PGC-1α/Nrf2 pathway. Besides, ISL also can inhibit GSK-3β activity by phosphorylation to enhance the Nrf2 related antioxidant gene expression and inhibit the NF-κB induced inflammatory gene. (↑) represent positive effect while (⊥) represent negative effect on the pathway
